Reaction: ATP + Hydrogencarbonate + Acetamide <-> Unknown + ADP + Phosphate (SABIO-RK)
MetaNetX Reaction: MNXR133977

Oleomonas sagaranensis: urea carboxylase (EC 6.3.4.6). Source: Enzymatic characterization of a prokaryotic urea carboxylase (PMID 15090492).
  - ATP + Acetamide + Hydrogencarbonate => Unknown + Phosphate + ADP; rate law Michaelis-Menten; recombinant; pH 7.5, 25 °C; Km(Acetamide) 0.126 ± 0.007 M, concentration(ATP) 0.001 M, Vmax 0.0003217 ± 6.667e-06 mol s^-1 g^-1, concentration(Acetamide) 0 to 0.01 M, concentration(Hydrogencarbonate) 0.008 M, kcat/Km(Acetamide) 320 M^-1 s^-1, kcat 40.3 ± 0.8 s^-1